Protein: TPR (translocated promoter region, nuclear basket protein)
Species: Homo sapiens
Database: PhosphoSitePlus regulatory sites
Protein type: Membrane protein, peripheral; Nuclear envelope; Nucleoporin; Oncoprotein
UniProt: P12270

Modified sites with a known effect (2):
- S2073 phosphorylation: QAPRAPQsPRRPPHP | function: molecular association, regulation; intracellular localization | process: cell cycle regulation | protein binding: Mad1 (induced) | note: colocalization with chromatin during telophase | PMID 24938596
- S2108 phosphorylation: IQMTRRQsVGRGLQL | function: intracellular localization | note: localizes to the nucleolar compartment during mitosis | PMID 24938596
